MNXR124100: wax-ester hydrolase

Reaction: a long-chain fatty acid + a long-chain fatty alcohol = a long-chain alcohol--long-chain acyl wax ester + H2O
Not balanced or not checked.
EC numbers: 3.1.1.50 (wax-ester hydrolase)

The same reaction in each source database:
- MetaCyc WAX-ESTER-HYDROLASE-RXN: a long-chain alcohol--long-chain acyl wax ester + H2O => a long-chain fatty alcohol + a long-chain fatty acid + H+
